Organism: Streptococcus pneumoniae (strain JJA)

Member: tRNA (guanine-N(7)-)-methyltransferase, gene trmB (SPJ_0511), UniProt C1CCT3, EC 2.1.1.33
  guanosine(46) in tRNA + S-adenosyl-L-methionine = N(7)-methylguanosine(46) in tRNA + S-adenosyl-L-homocysteine [RHEA:42708]
  Function: Catalyzes the formation of N(7)-methylguanine at position 46 (m7G46) in tRNA.
  Evidence for the pathway: by sequence model

Pathway: N(7)-methylguanine-tRNA biosynthesis (trna modification) in Streptococcus pneumoniae (strain JJA).
